# NCF1
Type: protein
Organism: Homo sapiens
Identifier: P14598
Protein name: Neutrophil cytosol factor 1

Curated causal relations that act on it:
- AKT (protein family: AKT1, AKT2, AKT3) up-regulates NCF1 by phosphorylation at Ser328 (QDAYRRNsVRFLQQR), Ser304 (GAPPRRSsIRNAHSI).
  Evidence (PMID 10559253; Homo sapiens, neutrophil): Akt phosphorylates p47phox and mediates respiratory burst activity in human neutrophils. A direct interaction between p47(phox) and akt was shown. Active recombinant akt phosphorylated recombinant p47(phox) in vitro. Mutation analysis indicated that 2 aa residues, ser(304) and ser(328), were phosphorylated by akt. Inhibition of akt activity also inhibited fmlp-stimulated neutrophil chemotaxis.
- AKT1 (RAC-alpha serine/threonine-protein kinase) up-regulates NCF1 by phosphorylation at Ser328 (QDAYRRNsVRFLQQR), Ser304 (GAPPRRSsIRNAHSI).
  Evidence (PMID 10559253; Homo sapiens, neutrophil): Akt phosphorylates p47phox and mediates respiratory burst activity in human neutrophils. A direct interaction between p47(phox) and akt was shown. Active recombinant akt phosphorylated recombinant p47(phox) in vitro. Mutation analysis indicated that 2 aa residues, ser(304) and ser(328), were phosphorylated by akt. Inhibition of akt activity also inhibited fmlp-stimulated neutrophil chemotaxis.
- ERK1/2 (protein family: MAPK3, MAPK1) up-regulates NCF1 by phosphorylation.
  Evidence (PMID 16778989; Homo sapiens, neutrophil; inferred from 70% family members): Inhibitors of the erk1/2 pathway abrogated gm-csf-induced phosphorylation of ser345, while p38 mapk inhibitor abrogated tnf-alpha-induced phosphorylation of ser345.These results show that the ala-mutated p47phox acts as a dominant-negative inhibitor of endogenous p47phox and clearly indicate that phosphorylation of ser345 is required for the priming of nadph oxidase activity in neutrophil-like cells.
- Gbeta (protein family: GNB5, GNB3, GNB1, GNB2, GNB4) up-regulates NCF1 by phosphorylation.
  Evidence (PMID 16778989; Homo sapiens, neutrophil; inferred from 70% family members): Inhibitors of the erk1/2 pathway abrogated gm-csf-induced phosphorylation of ser345, while p38 mapk inhibitor abrogated tnf-alpha-induced phosphorylation of ser345.These results show that the ala-mutated p47phox acts as a dominant-negative inhibitor of endogenous p47phox and clearly indicate that phosphorylation of ser345 is required for the priming of nadph oxidase activity in neutrophil-like cells.
- IRAK4 (Interleukin-1 receptor-associated kinase 4) up-regulates NCF1 by phosphorylation at Thr356 (PLEEERQtQRSKPQP), Thr133 (KLPTDNQtKKPETYL), Ser320 (QRSRKRLsQDAYRRN), Ser288 (QKSGQDVsQAQRQIK), Ser345 (QARPGPQsPGSPLEE).
  Evidence (PMID 17217339; Homo sapiens, neutrophil): Phosphorylation of the cytosolic factor p47phox is essential for activation of the nadph oxidase.We found that thr133, ser288 and thr356, targets for irak-4 phosphorylation in vitro, are also phosphorylated in endogenous p47phox after lps stimulation. We conclude that irak-4 phosphorylates p47phox and regulates nadph oxidase activation after lps stimulation.
  Evidence (PMID 17217339; Homo sapiens, neutrophil): Phosphorylation of the cytosolic factor p47phox is essential for activation of the nadph oxidase.These results strongly support the observation that irak-4 is a kinase for p47phox in vivo. We also detected the signature of phosphorylation at ser320 and ser345
- MAPK1 (Mitogen-activated protein kinase 1) up-regulates NCF1 by phosphorylation at Ser345 (QARPGPQsPGSPLEE).
  Evidence (PMID 16778989; Homo sapiens, neutrophil): Erk1/2 are the kinases involved in p47phox_ phosphorylation on ser345 in gm-csfprimed human neutrophils._ Phosphorylation of ser345 is required for the priming of nadph oxidase activity in neutrophil-like cells
- MAPK3 (Mitogen-activated protein kinase 3) up-regulates NCF1 by phosphorylation at Ser345 (QARPGPQsPGSPLEE).
  Evidence (PMID 16778989; Homo sapiens, neutrophil): Inhibitors of the erk1/2 pathway abrogated gm-csf-induced phosphorylation of ser345, while p38 mapk inhibitor abrogated tnf-alpha-induced phosphorylation of ser345.These results show that the ala-mutated p47phox acts as a dominant-negative inhibitor of endogenous p47phox and clearly indicate that phosphorylation of ser345 is required for the priming of nadph oxidase activity in neutrophil-like cells.
  Evidence (PMID 8626435; Homo sapiens): Upon activation, several serine residues on the cytosolic oxidase subunit p47phox become phosphorylated. Mitogen-activated protein kinase phophorylated only the peptide containing ser345/348.
- PRKCA (Protein kinase C alpha type) up-regulates NCF1 by phosphorylation at Ser304 (GAPPRRSsIRNAHSI), Ser303 (RGAPPRRsSIRNAHS), Ser320 (QRSRKRLsQDAYRRN), Ser370 (PAVPPRPsADLILNR), Ser379 (DLILNRCsESTKRKL), Ser315 (AHSIHQRsRKRLSQD), Ser359 (EERQTQRsKPQPAVP), Ser328 (QDAYRRNsVRFLQQR).
  Evidence (PMID 12056906; Homo sapiens, neutrophil): Phosphopeptide mapping of p47(phox) showed that, as opposed to pkc zeta, pkc alpha, beta ii, and delta are able to phosphorylate all the major pkc sites. The use of p47(phox) mutants identified serines 303, 304, 315, 320, 328, 359, 370, and 379 as targets of pkc alpha, beta ii, and delta.Taken together, these results suggest that pkc alpha, beta ii, delta, and zeta expressed in human neutrophils can individually phosphorylate p47(phox) and induce both its translocation and nadph oxidase activation.
- PRKCB (Protein kinase C beta type) up-regulates NCF1 by phosphorylation at Ser315 (AHSIHQRsRKRLSQD), Ser379 (DLILNRCsESTKRKL), Ser328 (QDAYRRNsVRFLQQR), Ser370 (PAVPPRPsADLILNR), Ser359 (EERQTQRsKPQPAVP), Ser320 (QRSRKRLsQDAYRRN), Ser303 (RGAPPRRsSIRNAHS), Ser304 (GAPPRRSsIRNAHSI).
  Evidence (PMID 12056906; Homo sapiens, neutrophil): Phosphopeptide mapping of p47(phox) showed that, as opposed to pkc zeta, pkc alpha, beta ii, and delta are able to phosphorylate all the major pkc sites. The use of p47(phox) mutants identified serines 303, 304, 315, 320, 328, 359, 370, and 379 as targets of pkc alpha, beta ii, and delta.Taken together, these results suggest that pkc alpha, beta ii, delta, and zeta expressed in human neutrophils can individually phosphorylate p47(phox) and induce both its translocation and nadph oxidase activation.
- PRKCD (Protein kinase C delta type) up-regulates NCF1 by phosphorylation at Ser304 (GAPPRRSsIRNAHSI), Ser379 (DLILNRCsESTKRKL), Ser359 (EERQTQRsKPQPAVP), Ser303 (RGAPPRRsSIRNAHS), Ser320 (QRSRKRLsQDAYRRN), Ser328 (QDAYRRNsVRFLQQR), Ser370 (PAVPPRPsADLILNR), Ser315 (AHSIHQRsRKRLSQD).
  Evidence (PMID 12056906; Homo sapiens): Pkc alpha, beta ii, delta, and zeta expressed in human neutrophils can individually phosphorylate p47(phox) and induce both its translocation and nadph oxidase activation. The use of p47phox mutants identified serines 303, 304, 315, 320, 328, 359, 370, and 379 as targets of pkc?, ???, And ?.
- PRKCD (Protein kinase C delta type) up-regulates the activity of NCF1 by phosphorylation at Ser379 (DLILNRCsESTKRKL), Ser348 (PGPQSPGsPLEEERQ).
  Evidence (PMID 24632950; in vitro): Of note, PKCδ, when it was activated by PDPK1, directly bound to the SH3-N domain of p47(phox) and catalyzed the phosphorylation on Ser348 and Ser473 residues of p47(phox) C-terminal in a K-Ras-dependent manner, finally leading to its membrane translocation.PKCδ phosphorylates p47phox for K-Ras-induced ROS generation. PKCδ binds to the SH3-N domain and phosphorylates Ser348 and Ser379 residues in p47phox for K-RasV12-induced ROS generation and consequent malignant transformation.
- PRKCZ (Protein kinase C zeta type) up-regulates NCF1 by phosphorylation at Ser370 (PAVPPRPsADLILNR), Ser315 (AHSIHQRsRKRLSQD), Ser328 (QDAYRRNsVRFLQQR), Ser359 (EERQTQRsKPQPAVP), Ser304 (GAPPRRSsIRNAHSI), Ser320 (QRSRKRLsQDAYRRN), Ser303 (RGAPPRRsSIRNAHS), Ser379 (DLILNRCsESTKRKL).
  Evidence (PMID 12056906; Homo sapiens, neutrophil): Phosphopeptide mapping of p47(phox) showed that, as opposed to pkc zeta, pkc alpha, beta ii, and delta are able to phosphorylate all the major pkc sites. The use of p47(phox) mutants identified serines 303, 304, 315, 320, 328, 359, 370, and 379 as targets of pkc alpha, beta ii, and delta.Taken together, these results suggest that pkc alpha, beta ii, delta, and zeta expressed in human neutrophils can individually phosphorylate p47(phox) and induce both its translocation and nadph oxidase activation.
- HBP1 (HMG box-containing protein 1) represses the expression of NCF1 by transcriptional regulation.
  Evidence (PMID 15024088; Homo sapiens, HEK-293T cell): Together, these results indicate that HBP1 may contribute to the regulation of NADPH oxidase-dependent superoxide production through transcriptional repression of the p47phox gene.